Organism: Penicillium expansum MD-8
Core enzymes: TC (Class1)

Genes, in cluster order
- PEX2_081850 (XP_016595383.1; 304 aa, +): short-chain dehydrogenase/reductase PEX2_081850
- PEX2_081860 (XP_016595384.1; 557 aa, -): cytochrome P450 monooxygenase PEX2_081860
- PeTS1 (PEX2_081870; XP_016595385.1; 331 aa, +): terpene synthase PeTS1

References: PMID 35506591, doi:10.1021/acs.jafc.2c01885

The cluster makes (+)-aristolochene (FunBGCs FBGC00464).